Relations of Homo sapiens KCND3 in PathBank, through Pathway Commons
Pathway Commons derived these pairs by rule from the database's reactions. Any PMIDs belong to those reactions, and may not test the pair.

KCND3 catalyses a step that follows the step catalysed by SLC12A1 [PMID 7629105, 8640224, 9023774, 9230439, 9452476, 9831708 and 53 more].
KCND3 catalyses a step that precedes the step catalysed by SLC12A1 [PMID 7629105, 8640224, 9023774, 9230439, 9355073, 9452476 and 55 more].